Pathway: L-methionine biosynthesis via de novo pathway
Organism: Rhodopirellula baltica (strain DSM 10527 / NCIMB 13988 / SH1)

Class: Amino-acid biosynthesis

Sub-pathway: O-acetyl-L-homoserine from L-homoserine
Step 1 of 1: Bifunctional methionine biosynthesis protein MetXA/MetW, gene metXA (RB8222), UniProt Q7UG04, EC 2.3.1.31
  L-homoserine + acetyl-CoA = O-acetyl-L-homoserine + CoA [RHEA:13701] PMID:28581482
  Location: Cytoplasm
  Function: Transfers an acetyl group from acetyl-CoA to L-homoserine, forming acetyl-L-homoserine.
  Evidence for the pathway: by sequence model
